Caption: CDP-choline pathway and choline kinase coupled enzyme assay. Synthesis of phosphatidylcholine is accomplished by the sequential action of three enzymes, choline kinase (CK), which converts choline to phosphocholine, CTP:phosphocholine cytidylyltransferase (CCT), which produces CDP-choline from phosphocholine, and choline phosphotransferase (CPT), the enzyme that synthesizes phosphatidylcholine from CDP-choline and diacylglycerol (DAG). The coupled assay is one of the traditional methods used to determine choline kinase activity. In this assay, the ADP product from choline kinase catalysis serves as a substrate for pyruvate kinase to generate pyruvate, which is then reduced by lactate dehydrogenase to lactate by transferring a hydride from NADH. The absorbance is monitored at 340 nm and an absorbance decrease is associated with NADH oxidation to NAD+. ATP is adenosine 5’-triphosphate, ADP is adenosine 5’-diphosphate, CTP is cytidine 5’-triphosphate, PPi is pyrophosphate, and CMP is cytidine 5’-monophosphate.
Paper: Development of a new and reliable assay for choline kinase using 31P NMR. Jacob A. Walker, et al. Heliyon. 2019 Oct;5(10):e02585. PMC6820101, F1
Pathway figure: CDP-choline pathway and choline kinase coupled enzyme assay
